major vault protein
KEGG ortholog K17266
Symbol: MVP

Functional classification
  KEGG Orthology (KO) > Brite Hierarchies > Protein families: signaling and cellular processes > Exosome
  Exosome > Exosomal proteins > Exosomal proteins of haemopoietic cells  (B-cell, T-cell, DC-cell, reticulocyte, and mast cell)
  Exosome > Exosomal proteins > Exosomal proteins of breast milk
  Exosome > Exosomal proteins > Exosomal proteins of bladder cancer cells

Genes in model organisms
  Homo sapiens (human): MVP
  Mus musculus (house mouse): Mvp
  Rattus norvegicus (rat): Mvp
  Danio rerio (zebrafish): mvp

References
  Steiner E et al. The major vault protein is responsive to and interferes with interferon-gamma-mediated STAT1 signals. J Cell Sci 119:459-69 (2006) doi:10.1242/jcs.02773
